u2ga-HP (cpd16104) in ModelSEED biochemistry

Formed in:
- Octadecanoyl-ACP + UDP-2-hydroxyoctadecanoyl-D-glucosamine <=> ACP + u2ga-HP (rxn10969)
Consumed in:
- lipidX-HP + u2ga-HP <=> UDP + 2 H+ + lipidA-HP (rxn10905)